Reaction: methylamine (MNXM255) + (4-hydroxyphenyl)acetaldehyde (MNXM479) = (R)-synephrine (MNXM3096)
Mass and charge balanced.
Compounds:
- methylamine (MNXM255; chebi:59338), CH6N, charge 1, SMILES [H]C([H])([H])[N+]([H])([H])[H]
- (4-hydroxyphenyl)acetaldehyde (MNXM479; chebi:15621), C8H8O2, charge 0, SMILES O=CCC1=CC=C(O)C=C1
- (R)-synephrine (MNXM3096; chebi:63694), C9H14NO2, charge 1, SMILES C[NH2+]C[C@H](O)C1=CC=C(O)C=C1

The same reaction in each source database:
- KEGG: (-)-Sympatol <=> 4-Hydroxyphenylacetaldehyde + Methylamine
- MetaCyc: (R)-synephrine => (4-hydroxyphenyl)acetaldehyde + methylamine
- Rhea: (R)-synephrine = (4-hydroxyphenyl)acetaldehyde + methylamine
- ModelSEED: 1-(4-Hydroxyphenyl)-2-(methylamino)ethanol = Methanamine + 4-Hydroxyphenylacetaldehyde
- ModelSEED: (-)-Sympatol = Methanamine + 4-Hydroxyphenylacetaldehyde

Names: (R)-synephrine hydro-lyase (methylamine-forming); 1-(4-Hydroxyphenyl)-2-(methylamino)ethanol hydro-lyase; R03359; 1-(4-hydroxyphenyl)-2-(methylamino)ethanol hydro-lyase (methylamine-forming); synephrine dehydratase
EC numbers: 4.2.1.88 (synephrine dehydratase)
Source identifiers: KEGG R03359, MetaCyc SYNEPHRINE-DEHYDRATASE-RXN, Rhea 32203, ModelSEED rxn02412, ModelSEED rxn15403
MetaNetX MNXR108119
